Organism: Escherichia coli K-12 MG1655
EC: 2.4.2.19
General function: Involved in catalytic activity
Specific function: Involved in the catabolism of quinolinic acid (QA)

## Reactions
Quinolinic acid + Hydrogen ion + Phosphoribosyl pyrophosphate => Carbon dioxide + Pyrophosphate + nicotinate beta-D-ribonucleotide + Nicotinamide ribotide

## Metabolites
Carbon dioxide; Hydrogen ion; Nicotinamide ribotide; Phosphoribosyl pyrophosphate; Pyrophosphate; Quinolinic acid

## Gene Ontology
Function: catalytic activity; nicotinate-nucleotide diphosphorylase (carboxylating) activity; transferase activity; transferase activity, transferring glycosyl groups; transferase activity, transferring pentosyl groups
Process: cellular metabolic process; coenzyme biosynthetic process; coenzyme metabolic process; cofactor metabolic process; metabolic process; NAD biosynthetic process; nicotinamide nucleotide biosynthetic process; pyridine nucleotide biosynthetic process

## References
PMID 8561507, PMID 9278503, PMID 8202364, PMID 16738553, PMID 2607970, PMID 8419294, PMID 2691840, PMID 7959070

Protein: Nicotinate-nucleotide pyrophosphorylase [carboxylating] (nadC, b0109, UniProt P30011); also called Quinolinate phosphoribosyltransferase [decarboxylating], QAPRTase